A KEGG ortholog group

Functional classification
* KEGG Orthology (KO) > Brite Hierarchies > Protein families: genetic information processing > Mitochondrial biogenesis
* Mitochondrial biogenesis > Mitochondrial DNA transcription, translation, and replication factors > Mitochondrial transcription and translation factors > Other mitochondrial DNA transcription and translation factors

The ortholog described above: neugrin
KEGG ortholog K23496
Symbol: NGRN

Genes in model organisms
* Homo sapiens (human): NGRN
* Mus musculus (house mouse): Ngrn
* Drosophila melanogaster (fruit fly): CG4553
* Rattus norvegicus (rat): Ngrn
* Danio rerio (zebrafish): ngrn

References
* Ishigaki S et al. Two novel genes, human neugrin and mouse m-neugrin, are upregulated with neuronal differentiation in neuroblastoma cells. Biochem Biophys Res Commun 279:526-33 (2000) doi:10.1006/bbrc.2000.3971
